Regulated entity: NDE1
Type: protein
Organism: Homo sapiens
Identifier: Q9NXR1
Protein name: Nuclear distribution protein nudE homolog 1

Curated causal relations that act on it:
- CDK1 (Cyclin-dependent kinase 1) up-regulates NDE1 by phosphorylation.
  Evidence (PMID 16682949; Homo sapiens): We found that nde1 is subjected to phosphorylation in vivo. In particular, we identified six putative cdc2 phosphorylation sites in nde1 and found that alteration of these sites diminishes phosphorylation by cdc2 in vitro and affects the stability of su48-nde1 interactions and the centrosomal localization of nde1.
- CDK1 (Cyclin-dependent kinase 1) up-regulates the activity of NDE1 by phosphorylation.
  Evidence (PMID 12556484; in vitro; done): We found that Nudel and NudE were also phosphorylated in M phase (Fig. (Fig.22 and and3).3). First, Nudel and NudE were specifically phosphorylated in M phase. Moreover, both proteins were phosphorylated by Cdc2 and Erk2 in vitro.Due to conservation of the S/TP motifs, NudE may also be phosphorylated at similar sites by these kinases, though it contains an additional potential Cdk site at S282 (SPNR).
- CyclinB/CDK1 (complex: CDK1, CCNB1) stabilizes NDE1 by phosphorylation at Thr243 (LDDSTGGtPLTPAAR), Thr215 (ATGSVPStPIAHRGP), Ser282 (RNLVYDQsPNRTGGP), Thr246 (STGGTPLtPAARISA), Thr228 (GPSSSLNtPGSFRRG), Thr191 (QKQEKPRtPMPSSVE).
  Evidence (PMID 16682949; Homo sapiens, HEK-293 cell; done): Here, we demonstrate that Su48 can associate with Nde1. Moreover, we found that Nde1 is subjected to phosphorylation in vivo. In particular, we identified six putative Cdc2 phosphorylation sites in Nde1 and found that alteration of these sites diminishes phosphorylation by Cdc2 in vitro and affects the stability of Su48-Nde1 interactions and the centrosomal localization of Nde1.
- MAPK1 (Mitogen-activated protein kinase 1) up-regulates the activity of NDE1 by phosphorylation at Ser239 (FRRGLDDsTGGTPLT), Thr215 (ATGSVPStPIAHRGP).
  Evidence (PMID 12556484; Homo sapiens, HEK-293 cell): Moreover, both proteins were phosphorylated by Cdc2 and Erk2 in vitro. In the case of Nudel, the phosphorylation sites were also located in the S/TP motifs. Detailed mutagenesis study indicated that T219, S242, and T245 were phosphorylated by Cdc2, while T219 and T245 were phosphorylated by Erk2. Phosphorylation of Nudel in M phase appears to positively modulate dynein motor activity. Both phosphorylated and unphosphorylated forms of Nudel were transported by dynein (Fig. 7 and 9 and data not shown), indicating that neither of them inactivated the dynein motor. On the other hand, both phospho-Nudel and Nudelpmt5 bound Lis1 more strongly than Nudel or Nudelmt5 did
  Evidence (PMID 12556484; in vitro; done): We found that Nudel and NudE were also phosphorylated in M phase (Fig. (Fig.22 and and3).3). First, Nudel and NudE were specifically phosphorylated in M phase. Moreover, both proteins were phosphorylated by Cdc2 and Erk2 in vitro.Due to conservation of the S/TP motifs, NudE may also be phosphorylated at similar sites by these kinases, though it contains an additional potential Cdk site at S282 (SPNR).
- PRKACA (cAMP-dependent protein kinase catalytic subunit alpha) up-regulates NDE1 by phosphorylation at Thr131 (LERAKRAtIMSLEDF).
  Evidence (PMID 21677187; Homo sapiens, brain): Here, we demonstrate that disc1 and pde4 modulate nde1 phosphorylation by camp-dependent protein kinase a (pka) and identify a novel pka substrate site on nde1 at threonine-131 (t131).Since phosphorylated t131 is detectable at multiple subcellular locations (centrosome, nucleus, postsynaptic density, proximal axon), there is potential for disc1/pde4 to influence several important brain processes that critically depend on the nde1/ndel1/lis1 comple